Curated chemical-gene interactions, Comparative Toxicogenomics Database
Organism: Homo sapiens

Interactions in context:
- CYP3A4 protein results in increased chemical synthesis of the compound (PMID 10901704)

Compound: 4-(isopropylamino)-2-(2-pyridyl)-2-phenylbutyramide (MeSH C030438)
